Pathway figure: Drugs, Devices, and the FDA: Part 2
Paper: Drugs, Devices, and the FDA: Part 2. Gail A. Van Norman. JACC Basic Transl Sci. 2016 Jun;1(4):277-287. PMC6113340, F2

Caption: FDA Medical Device Approval Pathways**Early consultation with Food and Drug Administration (FDA) through pre-submission meetings in strongly encouraged; the FDA can help determine which pathway and applications are needed, as well as determine whether clinical trials are necessary. FFDCA = Federal Food, Drug, and Cosmetics Act; HDE = human device exemption; IDE = investigational device exemption; IRB = Institutional Review Board; PMA = pre-market approval; PMN = pre-market notification.
